Variant: SCN8A mutation
KEGG variant 6334v1, Homo sapiens
Type: Loss of function
Gene: SCN8A  sodium channel protein type 8 subunit alpha isoform 3

Variations:
* mutations; OmimVar: 600702

Networks:
* IgSF CAM signaling (nt06546)

Diseases:
* Benign familial infantile seizure (H02362)
* Familial myoclonus (H02789)
* Cognitive impairment with or without cerebellar ataxia (H02980)

References:
* Wagnon JL et al. Partial loss-of-function of sodium channel SCN8A in familial isolated myoclonus. Hum Mutat 39:965-969 (2018) doi:10.1002/humu.23547
* Wagnon JL et al. Loss-of-function variants of SCN8A in intellectual disability without seizures. Neurol Genet 3:e170 (2017) doi:10.1212/NXG.0000000000000170
